One subsystem of Curated model of A. baumannii ATCC 19606 (BioModels MODEL2406250008), a genome-scale metabolic model of Acinetobacter baumannii ATCC 19606 = CIP 70.34 = JCM 6841: 2 reactions and 1 gene.

reaction | equation | compartment | EC | gene rule | PMID
(S)-1-pyrroline-5-carboxylate:NAD+ oxidoreductase | (S)-1-Pyrroline-5-carboxylate + NAD+ + 2 H2O -> NADH + L-Glutamate + H+ | cytoplasm | 1.2.1.88 | PROKKA_03130 | -
(S)-1-pyrroline-5-carboxylate:NADP+ oxidoreductase | (S)-1-Pyrroline-5-carboxylate + NADP+ + 2 H2O -> NADPH + L-Glutamate + H+ | cytoplasm | 1.2.1.88 | PROKKA_03130 | -

Subsystem: Alanine, aspartate and glutamate metabolism; rn00330 Arginine and proline metabolism; rn01100 Metabolic pathways